HSP33 (SGD:S000005918)
GO-CAM causal activity model. Organism: Saccharomyces cerevisiae S288C.

Annotated activities:
- HSP33 acts in protein folding [PMID 26466368]
- HSP33 acts in cellular response to nutrient levels [PMID 24706893]
- HSP33 has protein folding chaperone [PMID 26466368]
Other statements:
- HSP33 has no recorded location [GO_REF:0000015]